Reaction: naphthalene-1-sulfonate + O2 = sulfite + naphthalene-1,2-diol
Not balanced or not checked.
Compounds:
- naphthalene-1-sulfonate (MNXM12427; chebi:25474), C10H7O3S, charge -1, SMILES O=S(=O)([O-])C1=C2C=CC=CC2=CC=C1
- O2 (MNXM735438; chebi:15379), O2, charge 0, SMILES O=O
- sulfite (MNXM726339; chebi:17359), O3S, charge -2, SMILES O=S([O-])[O-]
- naphthalene-1,2-diol (MNXM842; chebi:17435), C10H8O2, charge 0, SMILES OC1=C(O)C2=CC=CC=C2C=C1

The same reaction in each source database:
- KEGG: 1-Naphthalenesulfonic acid + Oxygen <=> Naphthalene-1,2-diol + Sulfite
- ModelSEED: O2 + 2 H+ + Naphthalene-1-sulfonate = Sulfite + 1,2-Naphthalenediol

Names: naphthalene disulfonate 1,2-dioxygenase; R07698
EC numbers: 1.14.99.-
Source identifiers: KEGG R07698, ModelSEED rxn07512
MetaNetX MNXR111291
